Ortholog: Fijivirus RNA-directed RNA polymerase
KEGG ortholog K26713
Symbol: RdRp

[Functional classification]
KEGG Orthology (KO) > Not Included in Pathway or Brite > Unclassified: genetic information processing > Viral proteins
